Organism: Bradyrhizobium sp. (strain ORS 375)

Sub-pathway: biuret from cyanurate
Step 1 of 1: Cyanuric acid amidohydrolase, gene BRAO375_2640015, UniProt H0SH23, EC 3.5.2.15
  cyanurate + H2O = 1-carboxybiuret + H(+) [RHEA:70363] PMID:28235873
  Regulation: Inhibited by barbituric acid.
  Function: Responsible for the hydrolysis of cyanuric acid, an intermediate formed during catabolism of s-triazine based compounds in herbicides such as atrazine and polymers such as melamine. Catalyzes the hydrolytic opening of the s-triazine ring of cyanuric acid (2,4,6-trihydroxy-s-triazine) to yield carbon dioxide and carboxybiuret, which spontaneously decarboxylates to biuret.
  Evidence for the pathway: by sequence model

Pathway: atrazine degradation (xenobiotic degradation) in Bradyrhizobium sp. (strain ORS 375).
